EPCAM
Organism: Homo sapiens
Protein name: Epithelial cell adhesion molecule

Ligands in cell-cell communication lists:
CD44 (CD44 antigen): listed by Cellinker (via LIANA), NicheNet v2
EPCAM (Epithelial cell adhesion molecule): listed by connectomeDB2020; plasma membrane ligand; PMID 25163760